(R)-mevalonate biosynthesis in Thermococcus sibiricus (strain DSM 12597 / MM 739)

Class: Metabolic intermediate biosynthesis

Sub-pathway: (R)-mevalonate from acetyl-CoA
Step 2 of 3: Hydroxymethylglutaryl-CoA synthase, gene TSIB_0799, UniProt C6A2L5, EC 2.3.3.10
  acetoacetyl-CoA + acetyl-CoA + H2O => (3S)-3-hydroxy-3-methylglutaryl-CoA + CoA + H(+) [RHEA:10188]
  Evidence for the pathway: by sequence model
